# C1y-C1y:N1a+*-*+O1a:C1y+C2x-C1y+C2x
KEGG reaction class RC01418 (atom-type changes at the reaction centre, the different atoms and the matched atoms)

Substrate-product pairs
- Chorismate / 4-Amino-4-deoxychorismate

Reactions
- Chorismate + L-Glutamine <=> 4-Amino-4-deoxychorismate + L-Glutamate (R01716)
- Chorismate + Ammonia <=> 4-Amino-4-deoxychorismate + H2O (R05552)
- Chorismate + 2 L-Glutamine + H2O <=> 4-Amino-4-deoxychorismate + 2 L-Glutamate + Ammonia (R12939)

Pathways
- Folate biosynthesis (rn00790)
- Biosynthesis of cofactors (rn01240)

Orthologs
- para-aminobenzoate synthetase component II [EC:2.6.1.85] (K01664)
- para-aminobenzoate synthetase component I [EC:2.6.1.85] (K01665)
- para-aminobenzoate synthetase / 4-amino-4-deoxychorismate lyase [EC:2.6.1.85 4.1.3.38] (K03342)
- para-aminobenzoate synthetase [EC:2.6.1.85] (K13950)
- 4-amino-4-deoxychorismate synthase (2-amino-4-deoxychorismate-forming) component II [EC:2.6.1.123] (K25575)
- 4-amino-4-deoxychorismate synthase (2-amino-4-deoxychorismate-forming) component I [EC:2.6.1.123] (K25578)
